Bupranolol Action Pathway
Source: PathBank, through Pathway Commons. Organism: Homo sapiens.
Genes (45): ABCC8, ABCC9, ALG10B, ATP1A1, ATP1A2, ATP1A3, ATP1A4, ATP1B1, ATP1B2, ATP1B3, CACNA1C, CACNA1G, CACNA1H, CACNA2D2, CACNB1, DLG1, FXYD2, HCN4, KCNA5, KCND3, KCNE1, KCNE2, KCNH2, KCNIP2, KCNJ11, KCNJ2, KCNJ3, KCNJ4, KCNJ5, KCNJ8, KCNK1, KCNQ1, RYR2, SCN5A, SCNN1A, SCNN1B, SCNN1D, SCNN1G, SLC8A1, SNTA1, SNTB1, SNTB2, TPM1, TPM2, TRPV5
Small molecules (3): calcium(2+); potassium(1+); sodium(1+)
Pathway Commons derived these pairs by rule from the database's reactions. Any PMIDs belong to those reactions, and may not test the pair.

Binary relations derived from the pathway's reactions:
Each of ABCC8, ABCC9, KCNA5, KCND3, KCNE1, KCNE2, KCNH2, KCNIP2, KCNJ11, KCNJ2, KCNJ3, KCNJ4, KCNJ5, KCNJ8, KCNK1, KCNQ1 catalyses a step that precedes the step catalysed by ATP1A1, ATP1A2, ATP1A3, ATP1A4, ATP1B1, ATP1B2, ATP1B3, FXYD2 [PMID 2430951, 2477373, 2559024, 2838329, 8798450, 8918259 and 64 more]; HCN4.
Each of ALG10B, SNTA1, SNTB1, SNTB2 catalyses a step that precedes the step catalysed by ATP1A1, ATP1A2, ATP1A3, ATP1A4, ATP1B1, ATP1B2, ATP1B3, FXYD2, HCN4.
Each of ATP1A1, ATP1A2, ATP1A3, ATP1A4, ATP1B1, ATP1B2, ATP1B3, FXYD2 catalyses a step that precedes the step catalysed by ABCC8, ABCC9, KCNA5, KCND3, KCNE1, KCNE2, KCNH2, KCNIP2, KCNJ11, KCNJ2, KCNJ3, KCNJ4, KCNJ5, KCNJ8, KCNK1, KCNQ1 [PMID 2430951, 2477373, 2559024, 2838329, 8798450, 8918259 and 64 more]; ALG10B, SNTA1, SNTB1, SNTB2; DLG1, SCN5A, SCNN1A, SCNN1B, SCNN1D, SCNN1G [PMID 1309946, 1325650, 2430951, 2477373, 2559024, 2838329 and 51 more]; SLC8A1 [PMID 1374913, 2430951, 2477373, 2559024, 2838329, 8021246 and 12 more].
Each of CACNA1C, CACNA2D2, CACNB1, TRPV5 catalyses a step that precedes the step catalysed by RYR2; SLC8A1 [PMID 1309948, 1374913, 2457808, 2844759, 5961668, 6218823 and 54 more].
Each of CACNA1G, CACNA1H catalyses a step that precedes the step catalysed by RYR2, SLC8A1.
Each of DLG1, SCN5A, SCNN1A, SCNN1B, SCNN1D, SCNN1G catalyses a step that precedes the step catalysed by ATP1A1, ATP1A2, ATP1A3, ATP1A4, ATP1B1, ATP1B2, ATP1B3, FXYD2 [PMID 1309946, 1325650, 2430951, 2477373, 2559024, 2838329 and 51 more]; HCN4.
HCN4 catalyses a step that precedes the step catalysed by ABCC8, ALG10B, DLG1, KCNA5, KCND3, KCNE1, KCNE2, KCNH2, KCNIP2, KCNJ2, KCNJ3, KCNJ4, KCNJ5, KCNJ8, KCNK1, KCNQ1, SCN5A, SCNN1A, SCNN1B, SCNN1D, SCNN1G, SLC8A1, SNTA1, SNTB1, SNTB2; ABCC9, KCNJ11 [PMID 9023774, 9230439, 9452476, 9831708, 10025409, 10219239 and 55 more].
SLC8A1 catalyses a step that precedes the step catalysed by ATP1A1, ATP1A2, ATP1A3, ATP1A4, ATP1B1, ATP1B2, ATP1B3, FXYD2 [PMID 1374913, 2430951, 2477373, 2559024, 2838329, 8021246 and 12 more]; CACNA1C, CACNA2D2, CACNB1, TRPV5 [PMID 1309948, 1374913, 2457808, 2844759, 5961668, 6218823 and 54 more]; CACNA1G, CACNA1H, HCN4.
Each of ABCC8, ABCC9, KCNA5, KCND3, KCNE1, KCNE2, KCNH2, KCNIP2, KCNJ11, KCNJ2, KCNJ3, KCNJ4, KCNJ5, KCNJ8, KCNK1, KCNQ1 controls transport of the chemical potassium(1+) [PMID 9023774, 9230439, 9452476, 9831708, 10025409, 10219239 and 51 more].
Each of ALG10B, DLG1 controls transport of the chemical potassium(1+).
Each of ATP1A1, ATP1A2, ATP1A3, ATP1A4, ATP1B1, ATP1B2, ATP1B3 controls transport of the chemical sodium(1+) [PMID 2430951, 2477373, 2559024, 2838329, 8798450, 8918259 and 7 more]; potassium(1+) [PMID 2430951, 2477373, 2559024, 2838329, 8798450, 8833915 and 10 more].
Each of CACNA1C, CACNA2D2 controls transport of the chemical calcium(2+) [PMID 1309948, 2457808, 2844759, 5961668, 6218823, 7641683 and 63 more].
Each of CACNA1G, CACNA1H controls transport of the chemical calcium(2+).
Each of CACNB1, TRPV5 controls transport of the chemical calcium(2+) [PMID 1309948, 2457808, 2844759, 5961668, 6218823, 8107964 and 49 more].
FXYD2 controls transport of the chemical potassium(1+), sodium(1+) [PMID 2430951, 2477373, 2559024, 2838329, 8798450, 8918259 and 7 more].
HCN4 controls transport of the chemical sodium(1+); potassium(1+) [PMID 9023774, 9230439, 9452476, 9831708, 10025409, 10219239 and 51 more].
RYR2 controls transport of the chemical calcium(2+) [PMID 2298749, 2321095, 2536303, 7588753, 8809036, 9395096 and 10 more].
Each of SCN5A, SCNN1A, SCNN1B, SCNN1D, SCNN1G controls transport of the chemical sodium(1+) [PMID 1309946, 1325650, 7720699, 8626462, 8987816, 9037075 and 38 more].
SLC8A1 controls transport of the chemical calcium(2+), sodium(1+) [PMID 1374913, 8021246, 12406570, 20298697, 26421717].
Each of SNTA1, SNTB1, SNTB2 controls transport of the chemical sodium(1+).
Found in complexes with one another: ATP1A1, ATP1A2, ATP1A3, ATP1A4, ATP1B1, ATP1B2, ATP1B3, FXYD2 [PMID 14681455, 18075585, 19542013, 21228272, 25772291, 35803952 and 1 more].
Found in complexes with one another: ABCC8, ABCC9, KCNJ11, KCNJ8 [PMID 9182806, 9382894, 9488482, 9831708, 10194514, 14681455 and 6 more].
Found in complexes with one another: SCN5A, SNTA1, SNTB1, SNTB2 [PMID 14681455, 19899002, 29068540].
Found in complexes with one another: ALG10B, KCNE2, KCNH2 [PMID 10219239, 14681455].
Found in complexes with one another: CACNA1C, CACNA2D2, CACNB1.
Found in complexes with one another: CACNA1G, CACNA1H.
Found in complexes with one another: DLG1, KCNA5.
Found in complexes with one another: KCND3, KCNIP2.
Found in complexes with one another: KCNE1, KCNQ1 [PMID 12623297, 14681455, 20974964, 25037568].
Found in complexes with one another: KCNJ2, KCNJ4.
Found in complexes with one another: KCNJ3, KCNJ5 [PMID 9478984, 9765280, 14681455].
Found in complexes with one another: TPM1, TPM2.